Reaction: PMF [side 1] + Mg(2+) [side 1] + isocitrate(3-) [side 1] = PMF [side 2] + Mg(2+) [side 2] + isocitrate(3-) [side 2]
Mass and charge balanced. Transport between compartments.
Compounds:
- PMF (MNXM01; mnx:PMF), H, charge 1, SMILES [H+]
- Mg(2+) (MNXM653; chebi:18420), Mg, charge 2, SMILES [Mg+2]
- isocitrate(3-) (MNXM89661; chebi:16087), C6H5O7, charge -3, SMILES O=C([O-])CC(C(=O)[O-])C(O)C(=O)[O-]

The same reaction in each source database:
- BiGG: H+ [cytosol] + Isocitrate [cytosol] + Magnesium [cytosol] = H+ [extracellular] + Magnesium [extracellular] + Isocitrate [extracellular]
- ModelSEED: H+ [outside] + Mg [outside] + Isocitrate [outside] = H+ [inside] + Mg [inside] + Isocitrate [inside]
- VMH: h [extracellular] + magnesium [extracellular] + Isocitrate [extracellular] => h [cytosol] + Isocitrate [cytosol] + magnesium [cytosol]

Names: Isocitrate transport in via Mg complex; isocitrate transport in via Mg complex; ICITt10

Source identifiers: BiGG ICITt10, ModelSEED rxn05589, VMH ICITt10
MetaNetX MNXR100786
